zerumbone biosynthesis

Organisms with evidence: Zingiber zerumbet
Source: PlantCyc 17.0

Steps:
1. (2E,6E)-farnesyl pyrophosphate => α-humulene + pyrophosphate (EC 4.2.3.104; RXN-8415)
   enzyme: α-humulene synthase [Abies grandis], encoded by f-δsel1 (AG4); evidence: PMID 9442047. Note: δ-Selinene synthase is primarily involved in the biosynthesis of sesquiterpenes in Abies grandis (Grand Fir) but has been shown to produce a range of monoterpenes when incubated in the presence of geranyl diphosphate. Sesquiterpenes detected (in decreasing amounts): (+)-δ-selinene (25.3%), (E,E)-germacrene B (17.4%), guaia-6,9-diene (9.7%), germacrene A (6.7%), (+)-δ-amorphene (6.4%), germacrene C (3.4%), (-)-α-amorphene (2.7%), α-selinene (1.7%), (-)-β-caryophyllene (1.5%), (+)-δ-cadinene (1.4%), (Z,E)-germacrene B (1.3% tentative assignment), seli-3,7(11)-diene (1.2%), (-)-germacrene D (0.8%), α-humulene (0.7%), (S)-β-bisabolene (0.7%), sibirene (0.7%), α-guaiene (0.2%), (+)-α-cadinene (0.2%), α-ylangene (0.1%) and α-copaene (0.1%). Several additional unknown sesquiterpenes were detected in minor amounts (less than 1%). Monoterpenes detected (in decreasing amounts): (4S)-limonene (41.2%), (Z)-β-ocimene (22.4%), β-myrcene (15.1%), terpinolene (9.3%), (E)-β-ocimene (6.0%), α-terpinene (3.6%), γ-terpinene (2.4%) and several others detected in minor amounts (less than 1%).
   enzyme: (E)-beta-caryophyllene/beta-elemene synthase [Oryza sativa], encoded by OsTPS3; evidence: PMID 17524436. Note: A cDNA clone was isolated from Oryza sativa. The cDNA was functionaly expressed in vitro and in transgenic Arabidopsis plants. The gene encoded a terpene synthase that catalyzed the formation of volatile sesquiterpenoids Betacary, alpha humulene and beta-elemene. Its expresion followed a circadian rhythm and was expressed in higher quantitites in response to Methyl jasmonate treatment and wound induction.
   enzyme: α-humulene synthase [Solanum lycopersicum], encoded by CAHS. Note: A new sesquiterpene synthase was isolated and characterized from Solanum lycopersicum using the shotgun proteomics approach to analyse the secondary metabolites within trichomes of Solanum lycopersicum. The expressed sequence tag, combined with proteomics data and metabolite analysis yeilded a terpene synthase that catalyzed the formation of (-)-β-caryophyllene and α-humulene from (2E,6E)-farnesyl diphosphate [PMID 20431087].
   enzyme: alpha-humulene synthase [Setaria italica], encoded by Seita.7G013300, Seita.9G405400
   enzyme: alpha-humulene synthase [Zingiber zerumbet], encoded by zss1; evidence: PMID 18273640. Note: A cDNA clone was isolated from Shampoo ginger leaves. The cDNA was recombinantly expressed and functionally characterised from E.coli. The cDNA encoded an enzyme with homology to terpene synthases. It was shown to catalyze the conversion of FPP into a major product alpha-humulene and a minor product beta-caryophyllene.
   enzyme: α-humulene synthase [Arabidopsis thaliana], encoded by AT5G23960; evidence: PMID 12566586, 15918888. Note: The terpene synthase coded by AT523960 in Arabidopsis thaliana produces a number of volatile sesquiterpenes from farnesyl diphosphate. The variety of products can be accounted for by rearrangements in unstable intermediates. The major product is (E)-β-caryophyllene, while 3 other identified compounds and 1 unidentified compound are also produced.
2. α-humulene + a reduced [NADPH-hemoprotein reductase] + dioxygen => 10-hydroxy-α-humulene + an oxidized [NADPH-hemoprotein reductase] + H2O (EC 1.14.14.113; RXN-10628)
   enzyme: humulene hydroxylase [Zingiber zerumbet], encoded by CYP71BA1; evidence: PMID 20730551. Note: A cDNA clone was isolated from Zingiber and recombinantly expressed in yeast and characterized. The enzyme is a cytochrome P450 hydroxylase which catalyzes the conversion of a-humulene into 8-hydroxy &a;- humulene. The transcripts are exclusively expressed in rhizomes. The reading frame encodes 513 amino acids. The characteristic motifs of eukaryotic P 450 enzymes are seen in this enzyme: N-terminal membrane-anchoring domain, the oxygenbinding domain, the highly conserved hemebinding motif.
3. 10-hydroxy-α-humulene + NAD+ => zerumbone + NADH + H+ (EC 1.1.1.326; RXN-10629)
   no enzyme is linked to this step in the database

Genes (8): f-δsel1, OsTPS3, CAHS, Seita.7G013300, Seita.9G405400, zss1, AT5G23960, CYP71BA1

Identifier: PWY-6265
Pathway class: Sesquiterpenoid Biosynthesis
Linked pathways: (2E,6E)-farnesyl pyrophosphate -> trans, trans-farnesyl pyrophosphate biosynthesis
Expected taxonomic range: Zingiberaceae
References: PMID 18273640, 1804548, 16007145

Summary:
zerumbone is a sesquiterpene found in ginger species especially the shampoo ginger Zingiber zerumbet. The rhizome exudes a sesquiterpene rich milky exudate in the bracts. In recent times zerumbone has gained a lot of significance as an antinflamatory agent [PMID 1804548], it prevents cancer cell proliferation [PMID 16007145], and is also known to reduce HIV activity. Very little is known about the biosynthetic route of this potential drug target. The first committed step to formation of this sesquiterpenoid would be the cyclization of (2E,6E)-farnesyl pyrophosphate. In the above pathway the terpene synthase involved in the formation of α-humulene was characterized, the difference between α-humulene and zerumbone is the presence of the carbonyl moity in zerumbone [PMID 18273640].
